# PRLR homodimer, short form (S1a)

Organism: Homo sapiens
Source: CORUM
Cell line: HEK293 cells
Purification: bioluminescence resonance energy transfer; coimmunoprecipitation; far western blotting
Reference: PMID 16556730

The process of receptor dimerization can be either constitutive or ligand dependent. The receptor dimer appears in variant (alternatively spliced) forms: as heterodimer long form (LF, 622 aa) - short form (SF) S1a (376 aa) or S1b (288 aa) and homodimers LF - LF, SF - SF. The LF and both SFs of the hPRLR formed homodimers under nonreducing conditions, independently of PRL, but formed only monomers under reducing conditions. Although SF homodimers and their heterodimers with LF mediate JAK2 activation, the SF heterodimer partner lacks cytoplasmic sequences essential for activation of the JAK2/signal transducer and activator of transcription 5 pathway. This prevents the heterodimeric LF from mediating activation of PRL-induced genes (PMID: 16556730). PRLR (short form 1a, S1a, 376 aa) is a splice variant/isoform of PRLR.

Subunits (1):
- PRLR (prolactin receptor): Prolactin receptor; 2 copies

Functions: prolactin receptor activity; prolactin receptor binding; protein homodimerization activity
